Pathway figure: Identification of key players in burn injury-related REC network
Paper: The Burning Pain Transcriptome in the Mouse Primary Somatosensory Cortex. Virág Erdei, et al. Int J Mol Sci. 2025 Apr;26(8). PMC12027419, F5
Automatic matches of the figure's words to Homo sapiens gene names (unchecked): NAPEPLD, DSE, ABHD6, ECT, FAAH

Caption: Identification of key players in burn injury-related REC network. KEGG Pathview analysis of the molecular signature of the REC signaling pathway in burn injury compared to control. This analysis illustrates the pre- and postsynaptic components of REC signaling at both excitatory and inhibitory synapses. The KEGG pathway analysis indicates that burn injury leads to the upregulation or downregulation of multiple components in the REC pathway. Each box represents a certain gene family or a single gene, with color indicating the log2-based fold change. Gene expression levels are shown as higher (red), unchanged (green), or lower (blue) in burn-injured samples compared to non-treated controls. The synaptic vesicle cycle shows downregulation in presynaptic terminals, regardless of the functional nature of the synapse. On the other hand, oxidative phosphorylation was typically upregulated in the axon terminals in response to burn injury. Abbreviations: CB1R, cannabinoid receptor type 1; VGCCs, voltage-gated calcium channels; GIRKs, inwardly rectifying potassium channels
